an N-acyl-15-methylhexadecasphinganine + H2O = 15-methylhexadecasphinganine + a carboxylate
Rhea reaction RHEA:34727

Left side:
- an N-acyl-15-methylhexadecasphinganine [N-acyl-15-methylhexadecasphinganine]: CHEBI:70845; formula C18H36NO3R, charge 0; SMILES *C(=O)N[C@@H](CO)[C@H](O)CCCCCCCCCCCC(C)C
- H2O [water]: CHEBI:15377; formula H2O, charge 0; SMILES O
Right side:
- 15-methylhexadecasphinganine [15-methylhexadecasphinganine(1+)]: CHEBI:70829; formula C17H38NO2, charge 1; SMILES CC(C)CCCCCCCCCCC[C@@H](O)[C@@H]([NH3+])CO
- a carboxylate [carboxylic acid anion]: CHEBI:29067; formula CO2R, charge -1; SMILES [1*]C(=O)[O-]
Reaction SMILES (left to right): *C(=O)N[C@@H](CO)[C@H](O)CCCCCCCCCCCC(C)C.[H]O[H]>>CC(C)CCCCCCCCCCC[C@@H](O)[C@@H]([NH3+])CO.[1*]C(=O)[O-]
Status: approved, chemically balanced.
